Participants:
- L-citrulline [L-citrulline zwitterion] (inside): CHEBI:57743; formula C6H13N3O3, charge 0; SMILES NC(=O)NCCC[C@H]([NH3+])C(=O)[O-]
- L-ornithine [L-ornithinium(1+)] (outside): CHEBI:46911; formula C5H13N2O2, charge 1; SMILES [NH3+]CCC[C@H]([NH3+])C(=O)[O-]
- H(+) [hydron] (inside): CHEBI:15378; formula H, charge 1; SMILES [H+]
- L-citrulline [L-citrulline zwitterion] (outside): CHEBI:57743; formula C6H13N3O3, charge 0; SMILES NC(=O)NCCC[C@H]([NH3+])C(=O)[O-]
- L-ornithine [L-ornithinium(1+)] (inside): CHEBI:46911; formula C5H13N2O2, charge 1; SMILES [NH3+]CCC[C@H]([NH3+])C(=O)[O-]
- H(+) [hydron] (outside): CHEBI:15378; formula H, charge 1; SMILES [H+]
Reaction SMILES (left to right): NC(=O)NCCC[C@H]([NH3+])C(=O)[O-].[NH3+]CCC[C@H]([NH3+])C(=O)[O-].[H+]>>NC(=O)NCCC[C@H]([NH3+])C(=O)[O-].[NH3+]CCC[C@H]([NH3+])C(=O)[O-].[H+]
Status: approved, transport across a membrane, chemically balanced.

Enzymes curated in Swiss-Prot (4 proteins, 3 organisms):
- Homo sapiens (Human): SLC25A2, Mitochondrial ornithine transporter 2 (Q9BXI2; experimental; PMID:12807890); SLC25A15, Mitochondrial ornithine transporter 1 (Q9Y619; experimental; PMID:12807890, PMID:22262851)
- Rattus norvegicus (Rat): Slc25a15, Mitochondrial ornithine transporter 1 (A0A0G2K309; experimental; PMID:10417335, PMID:9359400)
- Mus musculus (Mouse): Slc25a15, Mitochondrial ornithine transporter 1 (Q9WVD5; by similarity)

Literature: PMID:10417335, PMID:9359400, PMID:12807890

These participants make up RHEA:70787: L-citrulline(in) + L-ornithine(out) + H(+)(in) = L-citrulline(out) + L-ornithine(in) + H(+)(out)
Cross-references: Reactome R-HSA-70634.5
